naphthyl-2-methylsuccinyl-CoA dehydrogenase
KEGG ortholog K15571
Symbol: bnsG
EC: 1.3.99.-

Reactions catalysed:
Naphthyl-2-methyl-succinyl-CoA <=> Naphthyl-2-methylene-succinyl-CoA + 2 H+ (R06905)

Pathways:
Naphthalene degradation (map00626)
Microbial metabolism in diverse environments (map01120)
Degradation of aromatic compounds (map01220)

Cross-references:
GO: 0034845

References:
Selesi D et al. Combined genomic and proteomic approaches identify gene clusters involved in anaerobic 2-methylnaphthalene degradation in the sulfate-reducing enrichment culture N47. J Bacteriol 192:295-306 (2010) doi:10.1128/JB.00874-09
